FOXA3: innate immunity interactions
Curated in InnateDB. Organism: Homo sapiens.

EGR1 interacts with FOXA3 (physical association; FOXA3 dna). chromatin immunoprecipitation assay, lymphocyte, chronic myeloid leukemia cell line, PMID 20690147